Pathway figure: Diagram summarizing KMUP-1 amelioration of 5-HT-induced K+ channel inhibition in PASMCs
Paper: The Xanthine Derivative KMUP-1 Attenuates Serotonin-Induced Vasoconstriction and K+-Channel Inhibitory Activity via the PKC Pathway in Pulmonary Arteries. Zen-Kong Dai, et al. Int J Biol Sci. 2015;11(6):633-642. PMC4440253, F8
Automatic matches of the figure's words to Homo sapiens gene names (unchecked): ADCY7, ADCY6, PRKAR1A, PLCB1, PLCE1, PLCB2, PRKD3, PRKCA, PRKCB, PRKCE, GNA11, PRKCG, PRKCH, ADCY2, ADCY3, ADCY5, PRKACG, ADCY4, PRKAR1B, ADCY8, ADCY9, GNAQ, PRKCD, PLCG1, GNA15, PLCD3, HTR2A, PRKCI, PRKCQ, PRKAR2B, PRKCZ, PLCD1, PRKAR2A, PLCG2, PLCD4, PLCZ1, ADCY1, PRKACA, PRKACB, PLCB4, GNA14, PLCB3, ADCY10

Caption: Diagram summarizing KMUP-1 amelioration of 5-HT-induced K+ channel inhibition in PASMCs. 5-HT binds to 5-HT2A receptor, which is a G protein-coupled receptor that interacts with Gq proteins. Gq activates phospholipase C (PLC) resulting in the production of diacylglycerol (DAG) and inositol triphosphate (IP3) and activation of protein kinase C (PKC), which is capable of phosphorylating tyrosine kinases and inhibiting K+ efflux. KMUP-1 does not simply inhibit 5-HT-mediated PKC signaling but can directly activate adenylate cyclase (AC)/protein kinase A (PKA) cascades, resulting in K+ channel opening. PMA: Phorbol 12-myristate 13-acetate.
